Possible Homo sapiens genes, matched automatically to the figure's text: GLI1, SMO, AN

Caption: Schematic diagram of potential mechanisms underlying GLI1 regulation of the resistance to cisplatin in human osteosarcoma.
Paper: Hedgehog/GLI1 signaling pathway regulates the resistance to cisplatin in human osteosarcoma. Daosen Chen, et al. J Cancer. 2021;12(22):6676-6684. PMC8518013, F7
Pathway figure: Hedgehog/GLI1 signaling pathway regulates the resistance to cisplatin in human osteosarcoma
